# C1x-C1y:*-C6a:C1z+C8y-C1z+C8y
KEGG reaction class RC01673 (atom-type changes at the reaction centre, the different atoms and the matched atoms)

Substrate-product pairs
10-Carboxy-13-deoxycarminomycin / 13-Deoxycarminomycin

Reactions
10-Carboxy-13-deoxycarminomycin <=> 13-Deoxycarminomycin + CO2 (R06686)

Pathways
Biosynthesis of type II polyketide products (rn01057)
Biosynthesis of secondary metabolites (rn01110)

Orthologs
10-carbomethoxy-13-deoxycarminomycin esterase (K15953)
